Riboflavin biosynthesis in Aeropyrum pernix (strain ATCC 700893 / DSM 11879 / JCM 9820 / NBRC 100138 / K1)

Class: Cofactor biosynthesis

Sub-pathway: riboflavin from 2-hydroxy-3-oxobutyl phosphate and 5-amino-6-(D-ribitylamino)uracil
Step 1 of 2: 6,7-dimethyl-8-ribityllumazine synthase, gene ribH (APE_1366.1), UniProt Q9YC88, EC 2.5.1.78
  (2S)-2-hydroxy-3-oxobutyl phosphate + 5-amino-6-(D-ribitylamino)uracil = 6,7-dimethyl-8-(1-D-ribityl)lumazine + phosphate + 2 H2O + H(+) [RHEA:26152]
  Function: Catalyzes the formation of 6,7-dimethyl-8-ribityllumazine by condensation of 5-amino-6-(D-ribitylamino)uracil with 3,4-dihydroxy-2-butanone 4-phosphate. This is the penultimate step in the biosynthesis of riboflavin.
  Evidence for the pathway: by sequence model
Step 2 of 2: Riboflavin synthase, gene ribC (APE_0988), UniProt Q9YDC5, EC 2.5.1.9
  2 6,7-dimethyl-8-(1-D-ribityl)lumazine + H(+) = 5-amino-6-(D-ribitylamino)uracil + riboflavin [RHEA:20772]
